Progressive multifocal leukoencephalopathy
KEGG disease H00370
Category: Viral infectious disease

Progressive multifocal leukoencephalopathy (PML) is a fatal neurological disorder characterized by destruction of oligodendrocytes by the JC polyomavirus that occurs in immunosuppressed individuals such as patients with AIDS. Patients with PML show white matter lesions on head computed tomography scan or magnetic resonance imaging.

Pathogens
  JC polyomavirus

Classification
  Human diseases in ICD-11 classification > 08 Diseases of the nervous system > Multiple sclerosis or other white matter disorders > 8A45  Secondary white matter disorders
  Genome-based classification of infectious diseases > Viral infections > Infections caused by dsDNA viruses

Comment
  Combination therapy
  AIDS-associated: Highly active antiretroviral therapy (HAART) + Cidofovir
  Immunodepressed patient: Discontinuation of immunosuppressive agent + Cidofovir [DR:D00273]

Cross-references
  ICD-11: 8A45.02
  MeSH: D007968
  MedlinePlus: 000674

References
  Koralnik IJ. New insights into progressive multifocal leukoencephalopathy. Curr Opin Neurol 17:365-70 (2004) doi:10.1097/00019052-200406000-00019
  Major EO and Ault GS. Progressive multifocal leukoencephalopathy: clinical and laboratory observations on a viral induced demyelinating disease in the immunodeficient patient. Curr Opin Neurol 8:184-90 (1995) PMID:7551117
